iECS88_1305: Murein Recycling
Organism: Escherichia coli S88
37 reactions and 28 genes.

1. Murein L,D-endopeptidase (murein3px3p) (periplasm)
   H2O + Two disacharide linked murein units, tripeptide crosslinked tripeptide (A2pm->A2pm) (middle of chain) → Two linked disacharide tripeptide murein units (uncrosslinked, middle of chain)  (periplasm)
   MetaNetX MNXR143242

2. Murein lytic transglycosylase (murein3p3p) (periplasm)
   Two linked disacharide tripeptide murein units (uncrosslinked, middle of chain) → 2 N-Acetyl-D-glucosamine(anhydrous)N-Acetylmuramyl-tripeptide  (periplasm)
   Genes: emtA [ECS88_1256] or mltC [ECS88_3246] or yfhD [ECS88_2730] or slt [ECS88_5075] or mltA [ECS88_3082] or mltB [ECS88_2964]
   MetaNetX MNXR143247

3. N-Acetyl-D-glucosamine(anhydrous)N-Acetylmuramyl-tripeptide amidase (periplasm)
   N-Acetyl-D-glucosamine(anhydrous)N-Acetylmuramyl-tripeptide + H2O → L-alanine-D-glutamate-meso-2,6-diaminoheptanedioate + N-Acetyl-D-glucosamine(anhydrous)N-Acetylmuramic acid  (periplasm)
   Genes: amiA [ECS88_2623] or amiC [ECS88_3112] or amiB [ECS88_4755]
   MetaNetX MNXR95543

4. Tripeptide (LalaDgluMdap) transport via ABC system (periplasm)
   L-alanine-D-glutamate-meso-2,6-diaminoheptanedioate [periplasm] + ATP [cytosol] + H2O [cytosol] → L-alanine-D-glutamate-meso-2,6-diaminoheptanedioate [cytosol] + ADP [cytosol] + H+ [cytosol] + Phosphate [cytosol]
   Genes: mppA [ECS88_1472] and oppB [ECS88_1312] and oppC [ECS88_1313] and oppD [ECS88_1314] and oppF [ECS88_1315]
   MetaNetX MNXR94970

5. L-alanyl-gamma-D-glutamyl-meso-diaminopimelate hydrolase
   L-alanine-D-glutamate-meso-2,6-diaminoheptanedioate + H2O → Meso-2,6-Diaminoheptanedioate + L-alanine-D-glutamate  (cytosol)
   Genes: mpaA [ECS88_1468]
   MetaNetX MNXR101002

6. L-alanyl-gamma-glutamate epimerase, EC 5.1.1.20
   L-alanine-D-glutamate ⇌ L-alanine-L-glutamate  (cytosol)
   Genes: ycjG [ECS88_1467]
   Rhea 28394, 28395; KEGG R10938; MetaNetX MNXR95690

7. L-alanyl-gamma-L-glutamate peptidase, EC 3.4.13.18
   L-alanine-L-glutamate + H2O → L-Alanine + L-Glutamate  (cytosol)
   Genes: pepD [ECS88_0272]
   Rhea 29336, 29337; MetaNetX MNXR101011

8. UDP-N-acetylmuramate:L-alanyl-gamma-D-glutamyl-meso-diaminopimelate ligase
   L-alanine-D-glutamate-meso-2,6-diaminoheptanedioate + ATP + UDP-N-acetylmuramate → ADP + H+ + Phosphate + UDP-N-acetylmuramoyl-L-alanyl-D-gamma-glutamyl-meso-2,6-diaminopimelate  (cytosol)
   Genes: mpl [ECS88_4823]
   MetaNetX MNXR143440

9. GlcNAc-anhMurNAc transport in via proton symport (periplasm)
   N-Acetyl-D-glucosamine(anhydrous)N-Acetylmuramic acid [periplasm] + H+ [periplasm] → N-Acetyl-D-glucosamine(anhydrous)N-Acetylmuramic acid [cytosol] + H+ [cytosol]
   Genes: ampG [ECS88_0429]
   MetaNetX MNXR95555

10. N-Acetyl-D-glucosamine(anhydrous)N-Acetylmuramyl beta -1,4-N-acetylglucosaminidase
   N-Acetyl-D-glucosamine(anhydrous)N-Acetylmuramic acid + H2O → N-Acetyl-D-glucosamine + 1,6-anhydrous-N-Acetylmuramate  (cytosol)
   Genes: nagZ [ECS88_1121]
   MetaNetX MNXR95550

11. N-acetylglucosamine kinase, EC 2.7.1.59
   N-Acetyl-D-glucosamine + ATP → N-Acetyl-D-glucosamine 6-phosphate + ADP + H+  (cytosol)
   Genes: ycfX [ECS88_1133]
   Rhea 17420, 17418; KEGG R01201; MetaNetX MNXR95249

12. 1,6-anhydrous-N-Acetylmuramate kinase
   1,6-anhydrous-N-Acetylmuramate + ATP + H2O → N-acetylmuramate 6-phosphate + ADP + H+  (cytosol)
   Genes: anmK [ECS88_1688]
   MetaNetX MNXR95840

13. GlcNAc-anhMurNAc tripeptide transport in via proton symport (periplasm)
   N-Acetyl-D-glucosamine(anhydrous)N-Acetylmuramyl-tripeptide [periplasm] + H+ [periplasm] → N-Acetyl-D-glucosamine(anhydrous)N-Acetylmuramyl-tripeptide [cytosol] + H+ [cytosol]
   Genes: ampG [ECS88_0429]
   MetaNetX MNXR95545

14. N-Acetyl-D-glucosamine(anhydrous)N-Acetylmuramyl-tripeptide amidase
   N-Acetyl-D-glucosamine(anhydrous)N-Acetylmuramyl-tripeptide + H2O → L-alanine-D-glutamate-meso-2,6-diaminoheptanedioate + N-Acetyl-D-glucosamine(anhydrous)N-Acetylmuramic acid  (cytosol)
   Genes: ampD [ECS88_0112]
   MetaNetX MNXR95543

15. N-Acetyl-D-glucosamine(anhydrous)N-Acetylmuramyl-tripeptide beta -1,4-N-acetylglucosaminidase
   N-Acetyl-D-glucosamine(anhydrous)N-Acetylmuramyl-tripeptide + H2O → N-Acetyl-D-glucosamine + 1,6-anhydrous-N-Acetylmuramyl-tripeptide  (cytosol)
   Genes: nagZ [ECS88_1121]
   MetaNetX MNXR95544

16. Anhydrous-N-Acetylmuramyl-tripeptide amidase
   1,6-anhydrous-N-Acetylmuramyl-tripeptide + H2O → L-alanine-D-glutamate-meso-2,6-diaminoheptanedioate + 1,6-anhydrous-N-Acetylmuramate  (cytosol)
   Genes: ampD [ECS88_0112]
   MetaNetX MNXR95792

17. Murein L,D-endopeptidase (murein5px3p) (periplasm)
   H2O + Two disacharide linked murein units, pentapeptide corsslinked tripeptide (A2pm->A2pm) (middle of chain) → Two linked disacharide pentapeptide and tripeptide murein units (uncrosslinked, middle of chain)  (periplasm)
   MetaNetX MNXR143243

18. Murein D,D-endopeptidase (murein3px4p) (periplasm)
   H2O + Two disacharide linked murein units, tripeptide crosslinked tetrapeptide (A2pm->D-ala) (middle of chain) → Two linked disacharide tetrapeptide and tripeptide murein units (uncrosslinked, middle of chain)  (periplasm)
   Genes: dacB [ECS88_3564] or mepA [ECS88_2476] or pbpG [ECS88_2278]
   MetaNetX MNXR101435

19. Murein lytic transglycosylase (murein4p3p) (periplasm)
   Two linked disacharide tetrapeptide and tripeptide murein units (uncrosslinked, middle of chain) → N-Acetyl-D-glucosamine(anhydrous)N-Acetylmuramyl-tripeptide + N-Acetyl-D-glucosamine(anhydrous)N-Acetylmuramyl-tetrapeptide  (periplasm)
   Genes: emtA [ECS88_1256] or yfhD [ECS88_2730] or mltC [ECS88_3246] or slt [ECS88_5075] or mltA [ECS88_3082] or mltB [ECS88_2964]
   MetaNetX MNXR143246

20. N-Acetyl-D-glucosamine(anhydrous)N-Acetylmuramyl-tetrapeptide amidase (periplasm)
   N-Acetyl-D-glucosamine(anhydrous)N-Acetylmuramyl-tetrapeptide + H2O → L-alanine-D-glutamate-meso-2,6-diaminoheptanedioate-D-alanine + N-Acetyl-D-glucosamine(anhydrous)N-Acetylmuramic acid  (periplasm)
   Genes: amiA [ECS88_2623] or amiC [ECS88_3112] or amiB [ECS88_4755]
   MetaNetX MNXR95546

21. Tetrapeptide L,D-carboxypeptidase (periplasm)
   L-alanine-D-glutamate-meso-2,6-diaminoheptanedioate-D-alanine + H2O → L-alanine-D-glutamate-meso-2,6-diaminoheptanedioate + D-Alanine  (periplasm)
   MetaNetX MNXR95049

22. Tetrapeptide (LalaDgluMdapDala) transport via ABC system (periplasm)
   L-alanine-D-glutamate-meso-2,6-diaminoheptanedioate-D-alanine [periplasm] + ATP [cytosol] + H2O [cytosol] → L-alanine-D-glutamate-meso-2,6-diaminoheptanedioate-D-alanine [cytosol] + ADP [cytosol] + H+ [cytosol] + Phosphate [cytosol]
   Genes: oppA [ECS88_1311] and oppB [ECS88_1312] and oppC [ECS88_1313] and oppD [ECS88_1314] and oppF [ECS88_1315]
   MetaNetX MNXR95050

23. Tetrapeptide L,D-carboxypeptidase
   L-alanine-D-glutamate-meso-2,6-diaminoheptanedioate-D-alanine + H2O → L-alanine-D-glutamate-meso-2,6-diaminoheptanedioate + D-Alanine  (cytosol)
   Genes: ldcA [ECS88_1255]
   MetaNetX MNXR95049

24. UDP-N-acetylmuramate:L-alanyl-gamma-D-glutamyl-meso-diaminopimelate-D-alanine ligase
   L-alanine-D-glutamate-meso-2,6-diaminoheptanedioate-D-alanine + ATP + UDP-N-acetylmuramate → ADP + H+ + Phosphate + UDP-N-acetylmuramoyl-L-alanyl-D-gamma-glutamyl-meso-2,6-diaminopimelate-D-alanine  (cytosol)
   Genes: mpl [ECS88_4823]
   MetaNetX MNXR143441

25. UDP-N-acetylmuramoyl-L-alanyl-D-gamma-glutamyl-meso-2,6-diaminopimelate-D-alanine L,D-carboxypeptidase
   H2O + UDP-N-acetylmuramoyl-L-alanyl-D-gamma-glutamyl-meso-2,6-diaminopimelate-D-alanine → D-Alanine + UDP-N-acetylmuramoyl-L-alanyl-D-gamma-glutamyl-meso-2,6-diaminopimelate  (cytosol)
   Genes: ldcA [ECS88_1255]
   MetaNetX MNXR105116

26. N-Acetyl-D-glucosamine(anhydrous)N-Acetylmuramyl-tetrapeptide L,D-carboxypeptidase (periplasmic)
   N-Acetyl-D-glucosamine(anhydrous)N-Acetylmuramyl-tetrapeptide + H2O → D-Alanine + N-Acetyl-D-glucosamine(anhydrous)N-Acetylmuramyl-tripeptide  (periplasm)
   MetaNetX MNXR95547

27. GlcNAc-anhMurNAc tetrapeptide transport in via proton symport (periplasm)
   N-Acetyl-D-glucosamine(anhydrous)N-Acetylmuramyl-tetrapeptide [periplasm] + H+ [periplasm] → N-Acetyl-D-glucosamine(anhydrous)N-Acetylmuramyl-tetrapeptide [cytosol] + H+ [cytosol]
   Genes: ampG [ECS88_0429]
   MetaNetX MNXR95549

28. N-Acetyl-D-glucosamine(anhydrous)N-Acetylmuramyl-tetrapeptide amidase
   N-Acetyl-D-glucosamine(anhydrous)N-Acetylmuramyl-tetrapeptide + H2O → L-alanine-D-glutamate-meso-2,6-diaminoheptanedioate-D-alanine + N-Acetyl-D-glucosamine(anhydrous)N-Acetylmuramic acid  (cytosol)
   Genes: ampD [ECS88_0112]
   MetaNetX MNXR95546

29. N-Acetyl-D-glucosamine(anhydrous)N-Acetylmuramyl-tetrapeptide L,D-carboxypeptidase
   N-Acetyl-D-glucosamine(anhydrous)N-Acetylmuramyl-tetrapeptide + H2O → D-Alanine + N-Acetyl-D-glucosamine(anhydrous)N-Acetylmuramyl-tripeptide  (cytosol)
   Genes: ldcA [ECS88_1255]
   MetaNetX MNXR95547

30. N-Acetyl-D-glucosamine(anhydrous)N-Acetylmuramyl-tetrapeptide beta -1,4-N-acetylglucosaminidase
   N-Acetyl-D-glucosamine(anhydrous)N-Acetylmuramyl-tetrapeptide + H2O → N-Acetyl-D-glucosamine + 1,6-anhydrous-N-Acetylmuramyl-tetrapeptide  (cytosol)
   Genes: nagZ [ECS88_1121]
   MetaNetX MNXR95548

31. Anhydrous-N-Acetylmuramyl-tetrapeptide amidase
   1,6-anhydrous-N-Acetylmuramyl-tetrapeptide + H2O → L-alanine-D-glutamate-meso-2,6-diaminoheptanedioate-D-alanine + 1,6-anhydrous-N-Acetylmuramate  (cytosol)
   Genes: ampD [ECS88_0112]
   MetaNetX MNXR95793

32. Anhydrous-N-Acetylmuramyl-tetrapeptide L,D-carboxypeptidase
   1,6-anhydrous-N-Acetylmuramyl-tetrapeptide + H2O → D-Alanine + 1,6-anhydrous-N-Acetylmuramyl-tripeptide  (cytosol)
   Genes: ldcA [ECS88_1255]
   MetaNetX MNXR95794

33. Murein D,D-endopeptidase (murein5px4p) (periplasm)
   H2O + Two disacharide linked murein units, pentapeptide crosslinked tetrapeptide (A2pm->D-ala) (middle of chain) → Two linked disacharide pentapeptide and tetrapeptide murein units (uncrosslinked, middle of chain)  (periplasm)
   Genes: dacB [ECS88_3564] or mepA [ECS88_2476] or pbpG [ECS88_2278]
   MetaNetX MNXR101436

34. Murein D,D-endopeptidase (murein4px4px4p) (periplasm)
   H2O + Three disacharide linked murein units (tetrapeptide crosslinked tetrapeptide (A2pm->D-ala) & tetrapeptide corsslinked tetrapeptide (A2pm->D-ala)) (middle of chain) → Three disacharide linked murein units (tetrapeptide crosslinked tetrapeptide (A2pm->D-ala), one uncrosslinked tetrapaptide) (middle of chain)  (periplasm)
   Genes: dacB [ECS88_3564] or mepA [ECS88_2476] or pbpG [ECS88_2278]
   MetaNetX MNXR143211

35. Murein lytic transglycosylase (murein4px4p4p) (periplasm)
   Three disacharide linked murein units (tetrapeptide crosslinked tetrapeptide (A2pm->D-ala), one uncrosslinked tetrapaptide) (middle of chain) → N-Acetyl-D-glucosamine(anhydrous)N-Acetylmuramyl-tetrapeptide + Two disacharide linked murein units, tetrapeptide corsslinked tetrapeptide (A2pm->D-ala) (middle of chain)  (periplasm)
   Genes: mltB [ECS88_2964] or emtA [ECS88_1256] or mltC [ECS88_3246] or yfhD [ECS88_2730] or slt [ECS88_5075] or mltA [ECS88_3082]
   MetaNetX MNXR143248

36. Murein D,D-endopeptidase (murein4px4p) (periplasm)
   H2O + Two disacharide linked murein units, tetrapeptide corsslinked tetrapeptide (A2pm->D-ala) (middle of chain) → Two linked disacharide tetrapeptide murein units (uncrosslinked, middle of chain)  (periplasm)
   Genes: dacB [ECS88_3564] or mepA [ECS88_2476] or pbpG [ECS88_2278]
   MetaNetX MNXR143210

37. Murein lytic transglycosylase (murein4p4p) (periplasm)
   Two linked disacharide tetrapeptide murein units (uncrosslinked, middle of chain) → 2 N-Acetyl-D-glucosamine(anhydrous)N-Acetylmuramyl-tetrapeptide  (periplasm)
   Genes: yfhD [ECS88_2730] or mltC [ECS88_3246] or slt [ECS88_5075] or mltA [ECS88_3082] or mltB [ECS88_2964] or emtA [ECS88_1256]
   MetaNetX MNXR143245